Relations of Homo sapiens SLCO1B1 in Comparative Toxicogenomics Database, through Pathway Commons (part 2 of 4)
This database curates links between chemicals and genes. Its gene-to-gene pairs are inferred by rule, often only because both genes are linked to the same chemical, so the cited papers may not show a direct effect.

SLCO1B1 changes the state of EGR1 [PMID 16479312, 32406909]; EHMT1 [PMID 16479312, 32406909]; EIF1 [PMID 16479312, 32406909]; EIF1AY [PMID 16479312, 32406909]; EIF1B [PMID 16479312, 32406909]; EIF2AK2 [PMID 16479312, 32406909]; EIF2D [PMID 16479312, 32406909]; EIF2S1 [PMID 16479312, 32406909]; EIF2S2 [PMID 16479312, 32406909]; EIF3A [PMID 16479312, 32406909]; EIF3E [PMID 16479312, 32406909]; EIF3F [PMID 16479312, 21798748, 24947867, 32406909]; EIF3G [PMID 16479312, 32406909]; EIF3I [PMID 16479312, 32406909]; EIF3K [PMID 16479312, 32406909]; EIF3L [PMID 16479312, 32406909]; EIF3M [PMID 16479312, 32406909]; EIF4E [PMID 12781867, 15611226, 16479312, 24947867]; EIF4E3 [PMID 16479312, 32406909]; EIF4EBP1 [PMID 15611226, 16479312, 24947867, 32406909]; EIF4G1 [PMID 12781867, 16479312, 32406909]; EIF4G3 [PMID 16479312, 32406909]; EIF4H [PMID 16479312, 32406909]; EIF5A [PMID 16479312, 32406909]; EIF6 [PMID 16479312, 32406909].
SLCO1B1 changes the state of EIPR1 [PMID 16479312, 32406909]; ELF1 [PMID 16479312, 32406909]; ELK1 [PMID 16008523, 16479312]; ELK3 [PMID 16479312, 32406909]; ELL2 [PMID 16479312, 32406909]; ELOB [PMID 16479312, 32406909]; ELOC [PMID 16479312, 32406909]; EMC2 [PMID 16479312, 32406909]; EMC7 [PMID 16479312, 32406909]; EMD [PMID 16479312, 32406909]; EMG1 [PMID 16479312, 32406909]; EML1 [PMID 16479312, 32406909]; EMP2 [PMID 16479312, 32406909]; EMSY [PMID 16479312, 32406909]; ENAH [PMID 16479312, 32406909]; ENO1 [PMID 16479312, 32406909]; ENSA [PMID 16479312, 32406909]; ENY2 [PMID 16479312, 32406909]; EP300 [PMID 16479312, 16534140, 17395887, 18188457, 20153296, 21857970 and 5 more]; EP400 [PMID 16479312, 32406909]; EPB41L3 [PMID 16479312, 32406909]; EPB41L4A-AS1 [PMID 16479312, 32406909]; EPB41L5 [PMID 16479312, 32406909]; EPC2 [PMID 16479312, 32406909]; EPCIP [PMID 16479312, 32406909].
SLCO1B1 changes the state of EPG5 [PMID 16479312, 32406909]; EPHA2 [PMID 16534140, 21479221, 22022402, 22529030, 23489211]; EPHA4 [PMID 16479312, 32406909]; EPRS1 [PMID 16479312, 32406909]; ERAL1 [PMID 16479312, 32406909]; ERBB2 [PMID 18655187, 24947867]; ERC1 [PMID 16479312, 32406909]; ERCC6 [PMID 16479312, 32406909]; ERCC6L [PMID 16479312, 32406909]; EREG [PMID 29681089, 29703138]; ERG28 [PMID 16479312, 32406909]; ERH [PMID 16479312, 32406909]; ERI3 [PMID 16479312, 32406909]; ERMP1 [PMID 16479312, 32406909]; ERN1 [PMID 16479312, 32406909]; ERP29 [PMID 16479312, 32406909]; ESCO1 [PMID 16479312, 32406909]; ESCO2 [PMID 16479312, 32406909]; ESD [PMID 16479312, 32406909]; ESPL1 [PMID 16479312, 32406909]; ESR1 [PMID 9751507, 11014213, 11162928, 11502892, 14706564, 15182386 and 12 more]; ESR2 [PMID 9751507, 11502892, 12224631, 14706564, 15182386, 15937998 and 2 more]; ESRRA [PMID 20176623, 30796839]; ESYT1 [PMID 16479312, 32406909]; ETFA [PMID 16479312, 32406909].
SLCO1B1 changes the state of ETFB [PMID 16479312, 32406909]; ETS1 [PMID 16479312, 30177839]; ETS2 [PMID 16479312, 32406909]; ETV1 [PMID 16479312, 32406909]; ETV3 [PMID 16479312, 32406909]; ETV5 [PMID 16479312, 32406909]; EVA1A [PMID 16479312, 32406909]; EVA1B [PMID 16479312, 32406909]; EVC [PMID 16479312, 32406909]; EVPL [PMID 16479312, 32406909]; EXOC2 [PMID 16479312, 32406909]; EXOC4 [PMID 16479312, 32406909]; EXOC6B [PMID 16479312, 32406909]; EXOSC1 [PMID 16479312, 32406909]; EXOSC8 [PMID 16479312, 32406909]; EYA1 [PMID 16479312, 32406909]; EYA4 [PMID 16479312, 32406909]; EZH2 [PMID 29681089, 31551408]; F3 [PMID 9081680, 16046661, 23564645, 32259555]; FABP4 [PMID 16479312, 32406909]; FABP5 [PMID 16479312, 32406909]; FAM120A [PMID 16479312, 32406909]; FAM13B [PMID 16479312, 32406909]; FAM162A [PMID 16479312, 32406909]; FAM168A [PMID 16479312, 32406909].
SLCO1B1 changes the state of FAM20B [PMID 16479312, 32406909]; FAM210A [PMID 16479312, 32406909]; FAM210B [PMID 16479312, 32406909]; FAM220A [PMID 16479312, 32406909]; FAM53B [PMID 16479312, 32406909]; FAM83D [PMID 16479312, 32406909]; FAM86DP [PMID 16479312, 32406909]; FAM86EP [PMID 16479312, 32406909]; FAM91A1 [PMID 16479312, 32406909]; FANCD2 [PMID 16479312, 32406909]; FANCI [PMID 16479312, 32406909]; FANCL [PMID 16479312, 28535027]; FAR1 [PMID 16479312, 32406909]; FARP1 [PMID 16479312, 32406909]; FARSB [PMID 16479312, 32406909]; FAS [PMID 16479312, 32406909]; FASN [PMID 16479312, 32406909]; FAT4 [PMID 16479312, 32406909]; FAU [PMID 16479312, 32406909]; FBF1 [PMID 16479312, 32406909]; FBL [PMID 16479312, 32406909]; FBN1 [PMID 16479312, 32406909]; FBN2 [PMID 16479312, 32406909]; FBRSL1 [PMID 16479312, 32406909]; FBXL20 [PMID 16479312, 32406909].
SLCO1B1 changes the state of FBXO42 [PMID 16479312, 32406909]; FBXW11 [PMID 16479312, 32406909]; FBXW8 [PMID 16479312, 32406909]; FCGBP [PMID 16479312, 32406909]; FCHO2 [PMID 16479312, 32406909]; FCHSD1 [PMID 16479312, 32406909]; FDFT1 [PMID 16479312, 32406909]; FDPS [PMID 16479312, 32406909]; FDX1 [PMID 16479312, 32406909]; FEM1C [PMID 16479312, 32406909]; FEN1 [PMID 16479312, 32406909]; FER [PMID 16479312, 32406909]; FER1L4 [PMID 16479312, 32406909]; FGF2 [PMID 29681089, 31026735]; FHIP1A [PMID 16479312, 32406909]; FHL2 [PMID 16479312, 32406909]; FIGN [PMID 16479312, 32406909]; FIGNL1 [PMID 16479312, 32406909]; FIS1 [PMID 16479312, 32406909]; FKBP1A [PMID 16479312, 32406909]; FKTN [PMID 16479312, 32406909]; FLNA [PMID 16479312, 32406909]; FLNB [PMID 16479312, 32406909]; FLNC [PMID 16479312, 32406909]; FLYWCH1 [PMID 16479312, 32406909].
SLCO1B1 changes the state of FMN2 [PMID 16479312, 32406909]; FMNL2 [PMID 16479312, 32406909]; FMR1 [PMID 16479312, 32406909]; FN1 [PMID 16479312, 32406909]; FN3KRP [PMID 16479312, 32406909]; FNBP1 [PMID 16479312, 32406909]; FNBP1L [PMID 16479312, 32406909]; FNDC11 [PMID 16479312, 32406909]; FNIP1 [PMID 16479312, 32406909]; FOS [PMID 16479312, 21857970, 24947867, 32406909]; FOXA1 [PMID 16479312, 32406909]; FOXJ2 [PMID 16479312, 32406909]; FOXK1 [PMID 16479312, 32406909]; FOXN2 [PMID 16479312, 32406909]; FOXO3 [PMID 16479312, 32406909]; FRG1 [PMID 16479312, 32406909]; FRS2 [PMID 16479312, 32406909]; FRYL [PMID 16479312, 32406909]; FSTL3 [PMID 16479312, 32406909]; FTL [PMID 16479312, 32406909]; FUBP3 [PMID 16479312, 32406909]; FUNDC1 [PMID 16479312, 32406909]; FXN [PMID 16479312, 32406909]; G0S2 [PMID 16479312, 32406909]; G2E3 [PMID 16479312, 32406909].
SLCO1B1 changes the state of G3BP1 [PMID 16479312, 32406909]; G3BP2 [PMID 16479312, 32406909]; G6PC3 [PMID 16479312, 32406909]; GABARAP [PMID 16479312, 32406909]; GABBR1 [PMID 16479312, 32406909]; GABRA3 [PMID 16479312, 32406909]; GADD45GIP1 [PMID 16479312, 32406909]; GALC [PMID 16479312, 32406909]; GALK2 [PMID 16479312, 32406909]; GAN [PMID 16479312, 32406909]; GAPDH [PMID 16479312, 21827172]; GAPVD1 [PMID 16479312, 32406909]; GAR1 [PMID 16479312, 32406909]; GAS5 [PMID 16479312, 32406909]; GATA6 [PMID 16479312, 32406909]; GBF1 [PMID 16479312, 32406909]; GCA [PMID 16479312, 32406909]; GCLC [PMID 16479312, 32406909]; GCN1 [PMID 16479312, 32406909]; GDF15 [PMID 16479312, 32406909]; GDI2 [PMID 16479312, 32406909]; GEM [PMID 16479312, 32406909]; GEMIN2 [PMID 16479312, 32406909]; GEMIN6 [PMID 16479312, 32406909]; GFM1 [PMID 16479312, 32406909].
SLCO1B1 changes the state of GFPT1 [PMID 16479312, 32406909]; GGCT [PMID 16479312, 32406909]; GGH [PMID 16479312, 32406909]; GHITM [PMID 16479312, 32406909]; GIHCG [PMID 16479312, 32406909]; GINS2 [PMID 16479312, 32406909]; GINS3 [PMID 16479312, 32406909]; GK [PMID 16479312, 32406909]; GLCCI1 [PMID 16479312, 32406909]; GLIPR2 [PMID 16479312, 32406909]; GLIS1 [PMID 16479312, 32406909]; GLO1 [PMID 16479312, 32406909]; GLRX3 [PMID 16479312, 32406909]; GLRX5 [PMID 16479312, 32406909]; GLUD1 [PMID 16479312, 32406909]; GMCL1 [PMID 16479312, 32406909]; GMPPA [PMID 16479312, 32406909]; GNAI2 [PMID 16479312, 32406909]; GNAI3 [PMID 16479312, 32406909]; GNB2 [PMID 16479312, 32406909]; GNE [PMID 16479312, 32406909]; GNG10 [PMID 16479312, 32406909]; GNG11 [PMID 16479312, 32406909]; GNPAT [PMID 16479312, 32406909]; GNPDA1 [PMID 16479312, 32406909].
SLCO1B1 changes the state of GNPNAT1 [PMID 16479312, 32406909]; GNPTAB [PMID 16479312, 32406909]; GOLGA3 [PMID 16479312, 32406909]; GOLGA7 [PMID 16479312, 32406909]; GOLGB1 [PMID 16479312, 32406909]; GOLT1B [PMID 16479312, 32406909]; GON4L [PMID 16479312, 32406909]; GORASP2 [PMID 16479312, 32406909]; GOT1 [PMID 16479312, 32406909]; GOT2 [PMID 16479312, 32406909]; GPATCH11 [PMID 16479312, 32406909]; GPATCH8 [PMID 16479312, 32406909]; GPBAR1 [PMID 16534140, 17963371, 18180267, 20023205, 20624794, 21454404 and 3 more]; GPER1 [PMID 20176623, 29790728]; GPHN [PMID 16479312, 32406909]; GPM6A [PMID 16479312, 32406909]; GPR35 [PMID 20919992, 21950657, 24947867]; GPS1 [PMID 16479312, 32406909]; GPSM2 [PMID 16479312, 32406909]; GPT2 [PMID 16479312, 32406909]; GPX1 [PMID 16479312, 32406909]; GPX8 [PMID 16479312, 32406909]; GRAMD1B [PMID 16479312, 32406909]; GRB10 [PMID 16479312, 32406909]; GRB2 [PMID 14674888, 16479312].
SLCO1B1 changes the state of GREM1 [PMID 16479312, 32406909]; GRHL1 [PMID 16479312, 32406909]; GRPEL2 [PMID 16479312, 32406909]; GSDMD [PMID 24947867, 34791735]; GSKIP [PMID 16479312, 32406909]; GSTA1 [PMID 4980931, 7372607, 9826190, 10644574, 11023036, 11134001 and 16 more]; GSTA3 [PMID 15454730, 15595823, 16479312]; GSTM1 [PMID 16479312, 22085405]; GSTM3 [PMID 16479312, 32406909]; GSTO1 [PMID 16479312, 32406909]; GSTP1 [PMID 15300575, 16479312, 16534140, 32406909]; GSTT1 [PMID 16479312, 32406909]; GSTZ1 [PMID 9396740, 11327815, 12852784, 15173170, 16479312, 32406909]; GTDC1 [PMID 16479312, 32406909]; GTF2A1 [PMID 16479312, 32406909]; GTF2A2 [PMID 16479312, 32406909]; GTF2B [PMID 16479312, 32406909]; GTF2F2 [PMID 16479312, 32406909]; GTF2H5 [PMID 16479312, 32406909]; GTF3C3 [PMID 16479312, 32406909]; GTPBP1 [PMID 16479312, 32406909]; GUK1 [PMID 16479312, 32406909]; GULP1 [PMID 16479312, 32406909]; GYG1 [PMID 16479312, 32406909]; H1-3 [PMID 16479312, 32406909].
SLCO1B1 changes the state of H2AC20 [PMID 16479312, 32406909]; H2ACP1 [PMID 16479312, 32406909]; H2AX [PMID 16479312, 32406909]; H2AZ1 [PMID 16479312, 32406909]; H3-3A [PMID 16479312, 32406909]; H3-3B [PMID 16479312, 32406909]; H4C1 [PMID 16479312, 32406909]; H4C11 [PMID 16479312, 32406909]; H4C12 [PMID 16479312, 32406909]; H4C13 [PMID 16479312, 32406909]; H4C14 [PMID 16479312, 32406909]; H4C15 [PMID 16479312, 32406909]; H4C16 [PMID 16479312, 32406909]; H4C2 [PMID 16479312, 32406909]; H4C3 [PMID 16479312, 32406909]; H4C4 [PMID 16479312, 32406909]; H4C5 [PMID 16479312, 32406909]; H4C6 [PMID 16479312, 32406909]; H4C8 [PMID 16479312, 32406909]; H4C9 [PMID 16479312, 32406909]; HACE1 [PMID 16479312, 32406909]; HAT1 [PMID 16479312, 32406909]; HAUS6 [PMID 16479312, 32406909]; HAUS7 [PMID 16479312, 32406909]; HAX1 [PMID 16479312, 32406909].
SLCO1B1 changes the state of HBP1 [PMID 16479312, 32406909]; HBS1L [PMID 16479312, 32406909]; HDAC8 [PMID 16479312, 32406909]; HDDC2 [PMID 16479312, 32406909]; HEATR1 [PMID 16479312, 32406909]; HEATR6 [PMID 16479312, 32406909]; HEBP1 [PMID 16479312, 32406909]; HECTD1 [PMID 16479312, 32406909]; HECTD4 [PMID 16479312, 32406909]; HELB [PMID 16479312, 32406909]; HELZ [PMID 16479312, 32406909]; HELZ2 [PMID 16479312, 32406909]; HERC1 [PMID 16479312, 32406909]; HERC2 [PMID 16479312, 32406909]; HERC5 [PMID 16479312, 32406909]; HES1 [PMID 16479312, 32406909]; HEXB [PMID 24947867, 31672514]; HIF1A [PMID 16479312, 17973296, 20153296, 24947867, 32406909]; HIGD2A [PMID 16479312, 32406909]; HIKESHI [PMID 16479312, 32406909]; HINT1 [PMID 16479312, 32406909]; HIP1 [PMID 16479312, 32406909]; HIPK1 [PMID 16479312, 32406909]; HIPK2 [PMID 16479312, 32406909]; HIPK3 [PMID 16479312, 32406909].
SLCO1B1 changes the state of HIVEP1 [PMID 16479312, 32406909]; HIVEP2 [PMID 16479312, 32406909]; HK1 [PMID 16479312, 32406909]; HK2 [PMID 16479312, 32406909]; HLTF [PMID 16479312, 32406909]; HMBOX1 [PMID 16479312, 32406909]; HMGB1 [PMID 16479312, 32406909]; HMGB2 [PMID 16479312, 32406909]; HMGB3 [PMID 16479312, 32406909]; HMGN2 [PMID 16479312, 32406909]; HMGN3 [PMID 16479312, 32406909]; HMMR [PMID 16479312, 32406909]; HMOX1 [PMID 16479312, 18550526, 32406909]; HNF1A [PMID 16534140, 18188457, 31299240]; HNF1B [PMID 16534140, 18188457, 31299240]; HNRNPC [PMID 16479312, 32406909]; HNRNPDL [PMID 16479312, 32406909]; HNRNPUL1 [PMID 16479312, 32406909]; HOXB5 [PMID 16479312, 32406909]; HPRT1 [PMID 16479312, 23564645, 32406909, 36435412]; HPS3 [PMID 16479312, 32406909]; HR [PMID 16534140, 22022402, 22466564]; HRAS [PMID 9345283, 16479312]; HRH1 [PMID 11238657, 17133778, 18180276, 18245269, 19652466, 25020133]; HSBP1 [PMID 16479312, 32406909].
SLCO1B1 changes the state of HSCB [PMID 16479312, 32406909]; HSD11B1 [PMID 24947867, 25526675]; HSD17B11 [PMID 16479312, 32406909]; HSD17B7P2 [PMID 16479312, 32406909]; HSP90AA1 [PMID 18655187, 21798748, 24947867]; HSPA12A [PMID 16479312, 32406909]; HSPA13 [PMID 16479312, 32406909]; HSPA14 [PMID 16479312, 32406909]; HSPA1A [PMID 16479312, 19675143, 29681089, 32406909]; HSPA1B [PMID 16479312, 32406909]; HSPA2 [PMID 21798748, 24947867]; HSPA6 [PMID 16479312, 32406909]; HSPA8 [PMID 16479312, 32406909]; HSPB1 [PMID 16479312, 32406909]; HSPBAP1 [PMID 16479312, 32406909]; HSPG2 [PMID 16479312, 32406909]; HTATIP2 [PMID 16479312, 32406909]; HTT [PMID 16479312, 32406909]; HUS1 [PMID 16479312, 32406909]; HUWE1 [PMID 16479312, 32406909]; HYLS1 [PMID 16479312, 32406909]; IARS1 [PMID 16479312, 32406909]; IBTK [PMID 16479312, 32406909]; ICAM1 [PMID 21665049, 28973481]; IDH1 [PMID 16479312, 32406909].
SLCO1B1 changes the state of IDH2 [PMID 16479312, 32406909]; IDO1 [PMID 24947867, 35906875]; IER2 [PMID 16479312, 32406909]; IER3IP1 [PMID 16479312, 32406909]; IFI44 [PMID 16479312, 32406909]; IFIH1 [PMID 16479312, 32406909]; IFIT1 [PMID 16479312, 32406909]; IFIT2 [PMID 16479312, 32406909]; IFIT3 [PMID 16479312, 32406909]; IFNB1 [PMID 16479312, 32406909]; IFNG [PMID 16321374, 16479312, 17079650, 18214930, 19159656, 24712521 and 4 more]; IFT172 [PMID 16479312, 32406909]; IFT22 [PMID 16479312, 32406909]; IFT43 [PMID 16479312, 32406909]; IFT81 [PMID 16479312, 32406909]; IFTAP [PMID 16479312, 32406909]; IGBP1 [PMID 16479312, 23564645, 27393157, 29984889, 32406909]; IGF2BP1 [PMID 16479312, 32406909]; IGF2R [PMID 16479312, 32406909]; IGFBP3 [PMID 16898267, 24947867]; IKBKB [PMID 10967126, 16479312, 30177839]; IL10 [PMID 16479312, 17618502, 18214930, 20176623, 22022402, 23454145 and 5 more]; IL12A [PMID 16479312, 25680285]; IL12B [PMID 16479312, 19211157, 20176623, 25680285]; IL13 [PMID 16479312, 17079650, 18214930, 24712521, 24947867, 27605418 and 4 more].
SLCO1B1 changes the state of IL17A [PMID 29681089, 31086988, 35670047]; IL18 [PMID 16479312, 17630318, 24947867, 29681089, 32406909, 34791735]; IL1A [PMID 21818627, 23962744, 28341207, 29103985, 29681089]; IL1B [PMID 15744755, 17588137, 17618502, 18406506, 18700232, 18946510 and 33 more]; IL2 [PMID 16321374, 24712521]; IL23A [PMID 16479312, 25680285]; IL24 [PMID 16479312, 29681089, 29703138, 32406909]; IL4 [PMID 16479312, 18214930, 19159656, 23618096, 29681089]; IL5 [PMID 26588473, 29681089, 32725971]; IL6 [PMID 8584542, 11216681, 15630180, 15744755, 16321374, 16387846 and 75 more]; IL6R [PMID 16479312, 32406909]; IL7 [PMID 20026096, 29681089]; IL7R [PMID 16479312, 32406909]; ILF2 [PMID 16479312, 32406909]; IMMP2L [PMID 16479312, 32406909]; IMPA1 [PMID 16479312, 32406909]; IMPACT [PMID 16479312, 32406909]; INCENP [PMID 16479312, 32406909]; ING1 [PMID 16479312, 32406909]; ING4 [PMID 16479312, 32406909]; INIP [PMID 16479312, 32406909]; INO80 [PMID 16479312, 32406909]; INO80C [PMID 16479312, 32406909]; INPP1 [PMID 16479312, 32406909]; INPPL1 [PMID 16479312, 32406909].
SLCO1B1 changes the state of INS [PMID 16452552, 16479312, 16534140, 21665049, 22022402, 23022524 and 1 more]; INTS1 [PMID 16479312, 32406909]; INTS8 [PMID 16479312, 32406909]; INTS9 [PMID 16479312, 32406909]; IPMK [PMID 16479312, 32406909]; IPO5 [PMID 16479312, 32406909]; IPO7 [PMID 16479312, 32406909]; IPO8 [PMID 16479312, 32406909]; IPW [PMID 16479312, 32406909]; IQGAP1 [PMID 16479312, 24397597, 24947867, 32406909]; IQGAP3 [PMID 16479312, 32406909]; IRAK2 [PMID 16479312, 32406909]; ISCA2 [PMID 16479312, 32406909]; ISG20 [PMID 16479312, 32406909]; ISOC2 [PMID 16479312, 32406909]; ITCH [PMID 16479312, 32406909]; ITGA2 [PMID 12500026, 22394605, 23121773, 25106415]; ITGAE [PMID 16479312, 32406909]; ITGB1 [PMID 12500026, 22394605, 23121773, 25106415]; ITGB1BP1 [PMID 16479312, 32406909]; ITPR1 [PMID 16479312, 32406909]; ITPR3 [PMID 16479312, 32406909]; ITPRID2 [PMID 16479312, 32406909]; ITPRIPL2 [PMID 16479312, 32406909]; ITSN1 [PMID 16479312, 32406909].
SLCO1B1 changes the state of JADE1 [PMID 16479312, 32406909]; JADE3 [PMID 16479312, 32406909]; JAG1 [PMID 16479312, 32406909]; JAK1 [PMID 16479312, 32406909]; JDP2 [PMID 16479312, 32406909]; JKAMP [PMID 16479312, 32406909]; JMJD1C [PMID 16479312, 32406909]; JMY [PMID 16479312, 32406909]; JPX [PMID 16479312, 32406909]; JUN [PMID 10620351, 20148354, 24947867]; JUND [PMID 10620351, 16479312, 24947867, 32406909]; KANK1 [PMID 16479312, 32406909]; KANSL1 [PMID 16479312, 32406909]; KAT2B [PMID 16479312, 22484375, 24712521, 32406909]; KAT6A [PMID 16479312, 32406909]; KAT6B [PMID 16479312, 32406909]; KAT7 [PMID 16479312, 32406909]; KATNA1 [PMID 16479312, 32406909]; KATNBL1 [PMID 16479312, 32406909]; KBTBD2 [PMID 16479312, 32406909]; KCMF1 [PMID 16479312, 32406909]; KCNH5 [PMID 16479312, 32406909]; KCNMB1 [PMID 16534140, 22022402, 22123969]; KCNQ2 [PMID 16479312, 32406909]; KCNV1 [PMID 16479312, 32406909].
SLCO1B1 changes the state of KCTD12 [PMID 16479312, 32406909]; KCTD6 [PMID 16479312, 32406909]; KCTD8 [PMID 16479312, 32406909]; KDELR1 [PMID 16479312, 32406909]; KDM2A [PMID 29681089, 31551408]; KDM3A [PMID 16479312, 32406909]; KDM3B [PMID 16479312, 32406909]; KDM4A [PMID 16479312, 32406909]; KDM5C [PMID 16479312, 32406909]; KDM7A [PMID 16479312, 32406909]; KEAP1 [PMID 20722399, 23564645]; KIAA0232 [PMID 16479312, 32406909]; KIAA1217 [PMID 16479312, 32406909]; KIAA1549 [PMID 16479312, 32406909]; KIAA1671 [PMID 16479312, 32406909]; KIDINS220 [PMID 16479312, 32406909]; KIF11 [PMID 16479312, 32406909]; KIF13A [PMID 16479312, 32406909]; KIF13B [PMID 16479312, 32406909]; KIF14 [PMID 16479312, 32406909]; KIF15 [PMID 16479312, 32406909]; KIF16B [PMID 16479312, 32406909]; KIF18A [PMID 16479312, 32406909]; KIF18B [PMID 16479312, 32406909]; KIF1B [PMID 16479312, 32406909].
SLCO1B1 changes the state of KIF1C [PMID 16479312, 32406909]; KIF20A [PMID 16479312, 32406909]; KIF20B [PMID 16479312, 32406909]; KIF23 [PMID 16479312, 32406909]; KIF2C [PMID 16479312, 32406909]; KIF3B [PMID 16479312, 32406909]; KIF3C [PMID 16479312, 32406909]; KIF4A [PMID 16479312, 32406909]; KIFC1 [PMID 16479312, 32406909]; KIZ [PMID 16479312, 32406909]; KLF11 [PMID 16479312, 32406909]; KLF12 [PMID 16479312, 32406909]; KLF3 [PMID 16479312, 32406909]; KLHL24 [PMID 16479312, 32406909]; KMT2A [PMID 16479312, 17468513, 24947867, 32406909]; KMT2B [PMID 16479312, 32406909]; KMT2C [PMID 16479312, 32406909]; KMT2D [PMID 16479312, 32406909]; KMT2E-AS1 [PMID 16479312, 32406909]; KNL1 [PMID 16479312, 32406909]; KNSTRN [PMID 16479312, 32406909]; KNTC1 [PMID 16479312, 32406909]; KRAS [PMID 16479312, 31009485]; KRCC1 [PMID 16479312, 32406909]; KRT10 [PMID 16479312, 32406909].
SLCO1B1 changes the state of KRT17 [PMID 16479312, 32406909]; KRT20 [PMID 16479312, 32406909]; KRT34 [PMID 16479312, 32406909]; KRT75 [PMID 16479312, 32406909]; KSR1 [PMID 16479312, 32406909]; KSR2 [PMID 16479312, 32406909]; KTN1-AS1 [PMID 16479312, 32406909]; L2HGDH [PMID 16479312, 32406909]; LACTB2 [PMID 16479312, 32406909]; LAMA5 [PMID 16479312, 32406909]; LAMTOR2 [PMID 16479312, 32406909]; LAMTOR4 [PMID 16479312, 32406909]; LANCL1 [PMID 16479312, 32406909]; LAP3 [PMID 16479312, 32406909]; LARS1 [PMID 16479312, 32406909]; LARS2 [PMID 16479312, 32406909]; LATS2 [PMID 16479312, 32406909]; LDHA [PMID 16479312, 32406909]; LDHB [PMID 16479312, 32406909]; LDLR [PMID 10395027, 16046661, 23564645, 32259555]; LEMD3 [PMID 16479312, 32406909]; LGALS1 [PMID 16479312, 32406909]; LGALS3 [PMID 16479312, 32406909]; LIMA1 [PMID 16479312, 32406909]; LIMD1 [PMID 16479312, 32406909].
SLCO1B1 changes the state of LIMS1 [PMID 16479312, 32406909]; LIN52 [PMID 16479312, 32406909]; LIN54 [PMID 16479312, 32406909]; LIN9 [PMID 16479312, 32406909]; LINC00163 [PMID 16479312, 32406909]; LINC00499 [PMID 16479312, 32406909]; LINC00523 [PMID 16479312, 32406909]; LINC00965 [PMID 16479312, 32406909]; LINC01089 [PMID 16479312, 32406909]; LINC01111 [PMID 16479312, 32406909]; LINC01118 [PMID 16479312, 32406909]; LINC01441 [PMID 16479312, 32406909]; LINC01446 [PMID 16479312, 32406909]; LINC02315 [PMID 16479312, 32406909]; LLGL2 [PMID 16479312, 32406909]; LLPH [PMID 16479312, 32406909]; LMNA [PMID 16534140, 17644113]; LMNB1 [PMID 16479312, 32406909]; LMO7 [PMID 16479312, 32406909]; LMTK2 [PMID 16479312, 32406909]; LNX1 [PMID 16479312, 32406909]; LONP1 [PMID 16479312, 32406909]; LPCAT1 [PMID 16479312, 32406909]; LPIN2 [PMID 16479312, 32406909]; LPXN [PMID 16479312, 32406909].
SLCO1B1 changes the state of LRATD2 [PMID 16479312, 32406909]; LRBA [PMID 16479312, 32406909]; LRCH1 [PMID 16479312, 32406909]; LRCH3 [PMID 16479312, 32406909]; LRP1 [PMID 16479312, 32406909]; LRPPRC [PMID 16479312, 32406909]; LRR1 [PMID 16479312, 32406909]; LRRK1 [PMID 16479312, 32406909]; LSM1 [PMID 16479312, 32406909]; LSM10 [PMID 16479312, 32406909]; LSM14A [PMID 16479312, 32406909]; LSM14B [PMID 16479312, 32406909]; LSM3 [PMID 16479312, 32406909]; LSM4 [PMID 16479312, 32406909]; LSM5 [PMID 16479312, 32406909]; LSM6 [PMID 16479312, 32406909]; LSM8 [PMID 16479312, 32406909]; LTA4H [PMID 16479312, 32406909]; LTBP2 [PMID 16479312, 32406909]; LTN1 [PMID 16479312, 32406909]; LUC7L2 [PMID 16479312, 32406909]; LUZP1 [PMID 16479312, 32406909]; LY96 [PMID 16479312, 32406909]; LYSET [PMID 16479312, 32406909]; LYSMD3 [PMID 16479312, 32406909].
SLCO1B1 changes the state of LYZ [PMID 23355332, 24947867, 29681089, 31301536]; MACF1 [PMID 16479312, 32406909]; MAD2L1 [PMID 16479312, 32406909]; MAD2L1BP [PMID 16479312, 32406909]; MAD2L2 [PMID 16479312, 32406909]; MAGI1 [PMID 16479312, 32406909]; MAGOHB [PMID 16479312, 32406909]; MALSU1 [PMID 16479312, 32406909]; MAN2A1 [PMID 16479312, 32406909]; MANF [PMID 16479312, 32406909]; MAP1B [PMID 16479312, 32406909]; MAP1LC3B [PMID 24947867, 28251795]; MAP2K4 [PMID 16479312, 32406909]; MAP3K20 [PMID 16479312, 32406909]; MAP3K21 [PMID 16479312, 32406909]; MAP3K3 [PMID 16479312, 32406909]; MAP3K4 [PMID 16479312, 32406909]; MAP3K8 [PMID 16479312, 32406909]; MAP4K3 [PMID 16479312, 32406909]; MAP4K4 [PMID 16479312, 32406909]; MAPK1 [PMID 16479312, 24397597, 24947867, 32406909]; MAPK3 [PMID 24397597, 24947867]; MAPK8 [PMID 16479312, 32406909]; MAPK8IP3 [PMID 16479312, 32406909]; MAPK9 [PMID 16479312, 22366412].
SLCO1B1 changes the state of MAPKBP1 [PMID 16479312, 32406909]; MARCHF1 [PMID 16479312, 32406909]; MARCHF5 [PMID 16479312, 32406909]; MARF1 [PMID 16479312, 32406909]; MARK2P9 [PMID 16479312, 32406909]; MARK3 [PMID 16479312, 32406909]; MAST4 [PMID 16479312, 32406909]; MAU2 [PMID 16479312, 32406909]; MAVS [PMID 16479312, 32406909]; MBNL1 [PMID 16479312, 32406909]; MBP [PMID 16479312, 32406909]; MBTPS1 [PMID 16479312, 32406909]; MCM3AP [PMID 16479312, 32406909]; MCM6 [PMID 16479312, 32406909]; MCRIP2 [PMID 16479312, 32406909]; MCTP1 [PMID 16479312, 32406909]; MDC1 [PMID 16479312, 32406909]; MDH1 [PMID 16479312, 32406909]; MDH2 [PMID 16479312, 32406909]; MDM2 [PMID 16479312, 30177839, 32406909]; MEAF6 [PMID 16479312, 32406909]; MECR [PMID 16479312, 32406909]; MED10 [PMID 16479312, 32406909]; MED12 [PMID 16479312, 32406909]; MED12L [PMID 16479312, 32406909].
SLCO1B1 changes the state of MED13 [PMID 16479312, 32406909]; MED13L [PMID 16479312, 32406909]; MED14 [PMID 16479312, 32406909]; MED21 [PMID 16479312, 32406909]; MED23 [PMID 16479312, 32406909]; MEF2A [PMID 16479312, 32406909]; MEF2D [PMID 16479312, 32406909]; MEGF6 [PMID 16479312, 32406909]; MEIS1 [PMID 16479312, 32406909]; MERTK [PMID 16479312, 32406909]; MET [PMID 16479312, 24947867, 25971889, 32406909]; METTL14 [PMID 16479312, 32406909]; METTL16 [PMID 16479312, 32406909]; METTL26 [PMID 16479312, 32406909]; METTL27 [PMID 16479312, 32406909]; METTL6 [PMID 16479312, 32406909]; METTL8 [PMID 16479312, 32406909]; METTL9 [PMID 16479312, 32406909]; MGAT5 [PMID 16479312, 32406909]; MGMT [PMID 16479312, 32406909]; MGST1 [PMID 16479312, 32406909]; MGST3 [PMID 16479312, 32406909]; MIB1 [PMID 16479312, 32406909]; MICALL1 [PMID 16479312, 32406909]; MICOS10 [PMID 16479312, 32406909].
SLCO1B1 changes the state of MICOS13 [PMID 16479312, 32406909]; MICU1 [PMID 16479312, 32406909]; MICU3 [PMID 16479312, 32406909]; MID1 [PMID 16479312, 32406909]; MIEN1 [PMID 16479312, 32406909]; MIF [PMID 16479312, 32406909]; MIGA1 [PMID 16479312, 32406909]; MINK1 [PMID 16479312, 32406909]; MIR103A1 [PMID 16479312, 32406909]; MIR21 [PMID 16479312, 22387281]; MIR34A [PMID 16479312, 25281835]; MIR4435-2HG [PMID 16479312, 32406909]; MIS18A [PMID 16479312, 32406909]; MIS18BP1 [PMID 16479312, 32406909]; MITF [PMID 16479312, 32406909]; MIX23 [PMID 16479312, 32406909]; MKI67 [PMID 16479312, 32406909]; MKKS [PMID 16479312, 32406909]; MMAB [PMID 16479312, 32406909]; MMADHC [PMID 16479312, 32406909]; MMP1 [PMID 19337515, 20176623, 29681089, 29731195, 32142752]; MMP2 [PMID 15147517, 15663564, 16479312, 18180276, 18245269, 20176623 and 9 more]; MMP3 [PMID 20176623, 32142752]; MMP9 [PMID 15135307, 15147517, 15728660, 16479312, 17015178, 20176623 and 10 more]; MND1 [PMID 16479312, 32406909].
SLCO1B1 changes the state of MOB1A [PMID 16479312, 32406909]; MOCOS [PMID 16479312, 32406909]; MOCS2 [PMID 16479312, 32406909]; MORC3 [PMID 16479312, 32406909]; MORF4L1 [PMID 16479312, 32406909]; MORN2 [PMID 16479312, 32406909]; MOSPD1 [PMID 16479312, 32406909]; MOSPD2 [PMID 16479312, 32406909]; MPDZ [PMID 16479312, 32406909]; MPI [PMID 16479312, 32406909]; MPP1 [PMID 16479312, 32406909]; MREG [PMID 16479312, 32406909]; MRM2 [PMID 16479312, 32406909]; MRPL1 [PMID 16479312, 32406909]; MRPL11 [PMID 16479312, 32406909]; MRPL13 [PMID 16479312, 32406909]; MRPL14 [PMID 16479312, 32406909]; MRPL16 [PMID 16479312, 32406909]; MRPL17 [PMID 16479312, 32406909]; MRPL18 [PMID 16479312, 32406909]; MRPL19 [PMID 16479312, 32406909]; MRPL2 [PMID 16479312, 32406909]; MRPL20 [PMID 16479312, 32406909]; MRPL21 [PMID 16479312, 32406909]; MRPL22 [PMID 16479312, 32406909].
SLCO1B1 changes the state of MRPL24 [PMID 16479312, 32406909]; MRPL27 [PMID 16479312, 32406909]; MRPL3 [PMID 16479312, 32406909]; MRPL30 [PMID 16479312, 32406909]; MRPL33 [PMID 16479312, 32406909]; MRPL35 [PMID 16479312, 32406909]; MRPL37 [PMID 16479312, 32406909]; MRPL39 [PMID 16479312, 32406909]; MRPL40 [PMID 16479312, 32406909]; MRPL41 [PMID 16479312, 32406909]; MRPL42 [PMID 16479312, 32406909]; MRPL44 [PMID 16479312, 32406909]; MRPL45 [PMID 16479312, 32406909]; MRPL47 [PMID 16479312, 32406909]; MRPL48 [PMID 16479312, 32406909]; MRPL50 [PMID 16479312, 32406909]; MRPL51 [PMID 16479312, 32406909]; MRPL52 [PMID 16479312, 32406909]; MRPL53 [PMID 16479312, 32406909]; MRPL55 [PMID 16479312, 32406909]; MRPL58 [PMID 16479312, 32406909]; MRPL9 [PMID 16479312, 32406909]; MRPS10 [PMID 16479312, 32406909]; MRPS11 [PMID 16479312, 32406909]; MRPS15 [PMID 16479312, 32406909].